balsalazide
organism not stated, Comparative Toxicogenomics Database, MeSH C038637

Effects on cell and tissue processes:
- balsalazide results in increased cellular oxidant detoxification (PMID 9825118)
- [balsalazide results in increased cellular oxidant detoxification] which results in decreased abundance of Hydroxyl Radical (PMID 9825118)
- [balsalazide results in increased cellular oxidant detoxification] which results in decreased abundance of Hypochlorous Acid (PMID 9825118)
- [balsalazide results in increased cellular oxidant detoxification] which results in decreased abundance of Superoxides (PMID 9825118)
